Cofactor biosynthesis in Methanothermobacter marburgensis (strain ATCC BAA-927 / DSM 2133 / JCM 14651 / NBRC 100331 / OCM 82 / Marburg) (Methanobacterium thermoautotrophicum)

Class: Cofactor biosynthesis

Member: Guanylylpyridinol adenylase HcgE, gene hcgE (MTBMA_c15310), UniProt D9PY12, EC 2.7.7.110
  guanylylpyridinol + ATP + H(+) => guanylylpyridinol-AMP + diphosphate [RHEA:85487] PMID:25882909
  Function: Adenylyltransferase involved in the biosynthesis of the iron-guanylylpyridinol (FeGP) cofactor used by [Fe]-hydrogenase (PubMed:25882909). It catalyzes the adenylation of the carboxy group of guanylylpyridinol to form guanylylpyridinol-AMP (PubMed:25882909). It is the product of one of the 7 hmd co-occurring genes (hcg), hcgA-G, which cluster with the [Fe]-hydrogenase-encoding gene hmd and are required for the biosynthesis of the FeGP cofactor (PubMed:25882909).
  Evidence for the pathway: experimental (PMID:25882909)
